Organism: Lactobacillus plantarum WCFS1
Source: RegPrecise 3
Regulator type: Transcription factor
Size: 1 genes in 1 operons
Method: comparative genomics reconstruction; positions are relative to the first gene's start codon

Regulated operons:
Operon niaP
  Site: TAAAGGTAAAAAATACCTAAA at -61 (score 5.8)
  niaP (lp_2514): Niacin transporter NiaP

Regulon: NrtR regulon
Biological process: NAD biosynthesis
Effector: Adenosine diphosphate ribose
Regulator family: NrtR
Regulator locus tag: lp_2515
Regulog: NrtR - Lactobacillaceae
